Curated chemical-gene interactions, Comparative Toxicogenomics Database
Organism: Nilaparvata lugens

The compound results in increased expression of mRNA:
- ABCE1, ABCG3, ABCG4, ABCG5, ABCG8 (PMID 32370222)

Effects on cell and tissue processes:
- the compound results in increased oxidoreductase activity, in Tissues (PMID 30488546)
- the compound results in increased oxidoreductase activity, acting on paired donors, with incorporation or reduction of molecular oxygen, reduced flavin or flavoprotein as one donor, and incorporation of one atom of oxygen, in Tissues (PMID 30488546)
- [clothianidin results in decreased response to insecticide] which results in decreased susceptibility to the compound, in Body Regions (PMID 30765055)
- [nitenpyram results in decreased response to insecticide] which results in decreased susceptibility to the compound (PMID 31153474)
- [Piperonyl Butoxide results in increased response to insecticide] which results in increased susceptibility to the compound, in Tissues (PMID 30488546)
- the compound results in decreased response to insecticide, in Tissues (PMID 30488546)
- [the compound results in decreased response to insecticide] which results in decreased susceptibility to clothianidin, in Tissues (PMID 30488546)
- [the compound results in decreased response to insecticide] which results in decreased susceptibility to cycloxaprid, in Tissues (PMID 30488546)
- [the compound results in decreased response to insecticide] which results in decreased susceptibility to dinotefuran, in Tissues (PMID 30488546)
- [the compound results in decreased response to insecticide] which results in decreased susceptibility to imidacloprid, in Tissues (PMID 30488546)
- [the compound results in decreased response to insecticide] which results in decreased susceptibility to nitenpyram, in Tissues (PMID 30488546)
- [the compound results in decreased response to insecticide] which results in decreased susceptibility to the compound, in Tissues (PMID 30488546)
- [the compound results in decreased response to insecticide] which results in decreased susceptibility to Thiamethoxam, in Tissues (PMID 30488546)

Compound: sulfoxaflor (MeSH C560328)
